Organism: Shewanellaceae
Source: RegPrecise 3
Regulator type: Transcription factor
Regulation mode: repressor
Genomes: Shewanella sp MR-4 (14 genes); Shewanella sp MR-7 (17 genes); Shewanella sp ANA-3 (17 genes); Shewanella oneidensis MR-1 (16 genes); Shewanella piezotolerans WP3 (12 genes); Shewanella denitrificans OS217 (15 genes); Shewanella frigidimarina NCIMB 400 (14 genes); Shewanella putrefaciens CN-32 (14 genes); Shewanella loihica PV-4 (17 genes); Shewanella baltica OS155 (18 genes); Shewanella amazonensis SB2B (18 genes); Shewanella sp W3-18-1 (16 genes); Shewanella woodyi ATCC 51908 (15 genes); Shewanella pealeana ATCC 700345 (15 genes); Shewanella sediminis HAW-EB3 (14 genes); Shewanella halifaxensis HAW-EB4 (18 genes)
Most common sites: CACTGTTATTATGTACAGCA, TACTGTATGATTGTACAGTA, TACTGTTTATCAATACAGTG, TACTGTATATAAAAACAGTG, TACTGTTTTTATATACAGTA, AACTGTATAGAAAAACAGGA

Regulated gene orthologs, most conserved first:
- recN (DNA repair protein RecN): 16 of 16 genomes (Shewmr4_1104, Shewmr7_1170, Shewana3_1104, SO_3462, swp_1346, Sden_1151, Sfri_1043, Sputcn32_2771, Shew_1196, Sbal_3153, Sama_1026, Sputw3181_1241, Swoo_3359, Spea_1169, Ssed_1281, Shal_1212)
- lexA (SOS-response repressor and protease LexA (EC 3.4.21.88)): 16 of 16 genomes (Shewmr4_3789, Shewmr7_3862, Shewana3_3989, SO_4603, swp_4821, Sden_3515, Sfri_0260, Sputcn32_3780, Shew_0127, Sbal_0156, Sama_3481, Sputw3181_0135, Swoo_0180, Spea_3997, Ssed_0200, Shal_0260)
- sulA (Cell division inhibitor sulA): 16 of 16 genomes (Shewmr4_3790, Shewmr7_3863, Shewana3_3990, SO_4604, swp_4822, Sden_3516, Sfri_0259, Sputcn32_3781, Shew_0126, Sbal_0155, Sama_3482, Sputw3181_0134, Swoo_0179, Spea_3998, Ssed_0199, Shal_0259)
- recA (Recombinase A): 16 of 16 genomes (Shewmr4_1125, Shewmr7_1196, Shewana3_1126, SO_3430, swp_1366, Sden_1208, Sfri_1062, Sputcn32_2747, Shew_1215, Sbal_3117, Sama_1046, Sputw3181_1265, Swoo_3340, Spea_1195, Ssed_1300, Shal_1232)
- dinG (ATP-dependent helicase DinG/Rad3): 16 of 16 genomes (Shewmr4_2470, Shewmr7_2538, Shewana3_2630, SO_1819, swp_3212, Sden_2429, Sfri_2630, Sputcn32_1513, Shew_2483, Sbal_1629, Sama_1249, Sputw3181_2587, Swoo_3086, Spea_2656, Ssed_1566, Shal_2730)
- SO1818 (protein of unknown function DUF81): 16 of 16 genomes (Shewmr4_2471, Shewmr7_2539, Shewana3_2631, SO_1818, swp_3214, Sden_2430, Sfri_2631, Sputcn32_1512, Shew_2484, Sbal_1628, Sama_1248, Sputw3181_2588, Swoo_3087, Spea_2657, Ssed_1565, Shal_2731)
- SO1817 (Primosomal replication protein N prime-like protein): 16 of 16 genomes (Shewmr4_2472, Shewmr7_2540, Shewana3_2632, SO_1817, swp_3216, Sden_2431, Sfri_2632, Sputcn32_1511, Shew_2485, Sbal_1627, Sama_1247, Sputw3181_2589, Swoo_3088, Spea_2658, Ssed_1564, Shal_2732)
- yebG (SOS regulon DNA damage-inducible protein): 16 of 16 genomes (Shewmr4_1670, Shewmr7_1745, Shewana3_1775, SO_2604, swp_2821, Sden_1719, Sfri_2231, Sputcn32_2205, Shew_1799, Sbal_2450, Sama_1582, Sputw3181_1804, Swoo_2130, Spea_1932, Ssed_2486, Shal_2367)
- yebR (COG1956, GAF domain-containing protein): 16 of 16 genomes (Shewmr4_1671, Shewmr7_1746, Shewana3_1776, SO_2603, swp_2820, Sden_1720, Sfri_2230, Sputcn32_2204, Shew_1800, Sbal_2449, Sama_1583, Sputw3181_1805, Swoo_2131, Spea_1933, Ssed_2485, Shal_2366)
- topB (DNA topoisomerase III (EC 5.99.1.2)): 16 of 16 genomes (Shewmr4_1433, Shewmr7_1498, Shewana3_1486, SO_3061, swp_3111, Sden_2400, Sfri_1401, Sputcn32_2435, Shew_2299, Sbal_2736, Sama_2145, Sputw3181_1573, Swoo_2976, Spea_1625, Ssed_1658, Shal_2636)
- dinB (DNA polymerase IV (EC 2.7.7.7)): 16 of 16 genomes (Shewmr4_0947, Shewmr7_0985, Shewana3_0949, SO_1114, swp_1179, Sden_1185, Sfri_0961, Sputcn32_0951, Shew_2871, Sbal_0935, Sama_2527, Sputw3181_3225, Swoo_3604, Spea_3092, Ssed_3422, Shal_3176)
- recG (ATP-dependent DNA helicase RecG (EC 3.6.1.-)): 16 of 16 genomes (Shewmr4_0354, Shewmr7_3672, Shewana3_0348, SO_4364, swp_0309, Sden_3476, Sfri_0356, Sputcn32_0450, Shew_3507, Sbal_0346, Sama_3375, Sputw3181_0304, Swoo_4592, Spea_3884, Ssed_0329, Shal_0385)
- umuD (DNA polymerase V, subunit UmuD): 13 of 16 genomes (Shewmr4_1782, Shewmr7_2195, Shewana3_1833, SO_A0013, Sden_3236, Sfri_1963, Sputcn32_0175, Sbal_3554, Sputw3181_1083, Swoo_2465, Spea_2196, Ssed_2172, Shal_2170)
- umuC (DNA polymerase V, subunit UmuC): 11 of 16 genomes (Shewmr7_2196, Shewana3_1832, SO_A0012, Sden_3235, Sfri_1964, Sbal_3553, Sputw3181_1082, Swoo_2466, Spea_2195, Ssed_2171, Shal_2169)
- recX (Regulatory protein RecX): 9 of 16 genomes (Shewmr4_1126, Shewmr7_1197, Shewana3_1127, SO_3429, Sputcn32_2746, Shew_1216, Sbal_3116, Sama_1047, Sputw3181_1266)
- ogr (phage transcriptional activator, Ogr/delta): 4 of 16 genomes (Shewmr7_0718, Sbal_1278, Sputw3181_2904, Shal_1316)
- xerD (Site-specific recombinase XerD): 4 of 16 genomes (Shewmr7_2132, SO_2037, Sama_1355, Swoo_4307)
- xerC (Integron integrase IntI2): 4 of 16 genomes (Sden_1131, Shew_3147, Spea_2629, Shal_1634)
- imuA (Predicted RecA/RadA recombinase): 2 of 16 genomes (Shew_2102, Sama_1865)
- imuB (DNA polymerase-like protein PA0670): 2 of 16 genomes (Shew_2101, Sama_1864)
- dnaE2 (DNA polymerase III alpha subunit (EC 2.7.7.7)): 2 of 16 genomes (Shew_2100, Sama_1863)

Regulog: LexA - Shewanellaceae
Biological process: SOS response
Effector: DNA damage
Regulator family: LexA
